Pathway figure: Ginsenoside Rg3 ameliorates myocardial glucose metabolism and insulin resistance via activating the AMPK signaling pathway
Paper: PMC9058838
